Acetophenone (cpd04385) in ModelSEED biochemistry

formula C8H8O, charge 0, mass 120.0; SMILES CC(=O)c1ccccc1; InChIKey KWOLFJPFCHCOCG-UHFFFAOYSA-N

Synonyms: 1-Phenylethanone; 1-phenylethan-1-one; 1-phenylethanone; Acetylbenzene; Methyl phenyl ketone; Phenyl methyl ketone; benzoyl methide; methylphenylketone

KEGG C07113; MetaCyc PHENYL; ChEBI 27632

Formed in:
- NADH + O2 + H+ + 1-Phenylethanol => 2 H2O + NAD + Acetophenone (rxn03726, EC 1.14.12.12)
- H+ + Benzoyl acetate => CO2 + Acetophenone (rxn03753, EC 6.4.1.-, 6.4.1.8)
- (S)-1-Phenylethanol <=> 2 H+ + Acetophenone + 2 e- (rxn11652, EC 1.1.-.-, 1.1.1.311)
- NADH + O2 + H+ + (S)-1-Phenylethanol => 2 H2O + NAD + Acetophenone (rxn11657, EC 1.14.12.12)
- 1-Phenylethanol <=> 2 H+ + Acetophenone + 2 e- (rxn31281, EC 1.1.-.-)
- (S)-1-Phenylethanol <=> 2 H+ + Acetophenone + e- (rxn31471)
- NAD + (S)-1-Phenylethanol <=> NADH + H+ + Acetophenone (rxn39498, EC 1.1.1.311)
- Pyruvate + (1S)-1-phenylethanamine <=> L-Alanine + Acetophenone (rxn55647)
- NAD + 1-Phenylethanol <=> NADH + H+ + Acetophenone (rxn55737)
- H2O + NAD + 1-Phenylethylamine <=> NADH + NH3 + H+ + Acetophenone (rxn57116)
Consumed in:
- O2 + 2 Acetophenone => 2 2-Hydroxyacetophenone (rxn03727, EC 1.14.12.12)
- H2O + 2 ATP + H2CO3 + Acetophenone <=> 2 ADP + 2 Phosphate + 2 H+ + Benzoyl acetate (rxn39499, EC 6.4.1.8)
- NADPH + H+ + Acetophenone <=> NADP + (R)-alpha-methylbenzyl alcohol (rxn56470)